# Scavenger receptor cysteine-rich type 1 protein M130 (gene CD163, UniProt Q86VB7, HMDBP07476, locus 12p13.3); also called CD163 antigen, Hemoglobin scavenger receptor, Soluble CD163, sCD163

Organism: Homo sapiens
Location: Cell membrane; Single-pass type I membrane protein
General function: Involved in scavenger receptor activity
Specific function: After shedding, the soluble form (sCD163) may play an anti-inflammatory role, and may be a valuable diagnostic parameter for monitoring macrophage activation in inflammatory conditions
Domains: SRCR; (PF00530)

## Associated metabolites
Calcium; Heme; Fe2+

## Gene Ontology
Component: cell part; membrane
Function: molecular transducer activity; signal transducer activity; receptor activity; transmembrane receptor activity; scavenger receptor activity

## References
PMID 19159218, PMID 15489334, PMID 16335952, PMID 11298324, PMID 8370408, PMID 10403791, PMID 10066432, PMID 10577520, PMID 10648003, PMID 11196644, PMID 12296867, PMID 12208511, PMID 12377940, PMID 15478309, PMID 15448162, PMID 15075364, PMID 16434690